Regulon: T-box(Ile) regulon
Species: Clostridium butyricum 5521
Database: RegPrecise 3
Biological process: Amino acid metabolism
Effector: Ile-tRNA
Regulator family: RF00230
Regulog: T-box(Ile) - Clostridiaceae
Regulator type: RNA regulatory element
Size: 8 genes in 2 operons
Method: comparative genomics reconstruction; positions are relative to the first gene's start codon

Regulated operons:
- ileS. Element: ATAAAAGACTATGAT... at -386 (score 78.5). Genes: ileS (CBY_2265): Isoleucyl-tRNA synthetase (EC 6.1.1.5).
- ilvH-leuA-leuC-leuD-leuB-ilvD-ilvB. Element: GAAATGCTAAGAAGG... at -275 (score 48.8). Genes: ilvH (CBY_2932): Acetolactate synthase small subunit (EC 2.2.1.6); leuA (CBY_2933): 2-isopropylmalate synthase (EC 2.3.3.13); leuC (CBY_2934): 3-isopropylmalate dehydratase large subunit (EC 4.2.1.33); leuD (CBY_2935): 3-isopropylmalate dehydratase small subunit (EC 4.2.1.33); leuB (CBY_2936): 3-isopropylmalate dehydrogenase (EC 1.1.1.85); ilvD (CBY_2937): Dihydroxy-acid dehydratase (EC 4.2.1.9); ilvB (CBY_2938): Acetolactate synthase large subunit (EC 2.2.1.6).
